# Metyrosine
KEGG compound C07921
Also called: Metirosine

## Properties
- Formula: C10H13NO3
- Exact mass: 195.0895
- Mol weight: 195.21

## Comment
- Same as: D00762

## Cross-references
- CAS: 672-87-7
- PubChem: 10123
- ChEBI: 6912
- NIKKAJI: J9.465J
